NCK1: innate immunity interactions
Curated in InnateDB. Organism: Homo sapiens.

Complex of 3 interactors (physical association). anti bait coimmunoprecipitation, prostate cancer cell line, PMID 15908432
LCP2 physically interacts with NCK1 (physical interaction). gst pull down, PMID 15388330; affinity chromatography technology, PMID 9846482; pull down, PMID 10229072; unspecified method, PMID 15558067; isothermal titration calorimetry, PMID 20562827; cosedimentation in solution, PMID 20562827
NCK1 interacts with ADAM15 (physical association). filter binding, PMID 16374509; pull down, epithelial cell, breast adenocarcinoma cell line, PMID 18296648; affinity chromatography technology, PMID 18296648
NCK1 interacts with IGHA1 (physical association). peptide array, PMID 23913047
NCK1 interacts with LCP2 (physical association). anti bait coimmunoprecipitation, T cell, T-lymphocyte cell line, PMID 9846482; pull down, PMID 15929943; affinity chromatography technology, PMID 15388330; affinity chromatography technology, PMID 22267732; fluorescent resonance energy transfer, PMID 20562827
NCK1 interacts with WAS (physical association). experimental interaction detection, PMID 7565724; anti bait coimmunoprecipitation, myeloblast, promyelocytic leukemia cell line, PMID 7565724; affinity chromatography technology, PMID 10747096; affinity chromatography technology, PMID 12135674; affinity chromatography technology, PMID 7565724; coimmunoprecipitation, PMID 7565724; affinity chromatography technology, PMID 24287595
NCK1 physically interacts with PAK2 (physical interaction). anti bait coimmunoprecipitation, endothelial cell, umbilical vein, PMID 11278553
NCK1 physically interacts with PAK3 (physical interaction). anti bait coimmunoprecipitation, endothelial cell, umbilical vein, PMID 11278553
NCK1 physically interacts with TNIK (physical interaction). anti tag coimmunoprecipitation, epithelial cell, embryonic kidney cell line, PMID 10521462
PAK1 physically interacts with NCK1 (physical interaction). anti bait coimmunoprecipitation, kidney, PMID 16490784; anti bait coimmunoprecipitation, endothelial cell, umbilical vein, PMID 11278553; pull down, PMID 8824201; affinity chromatography technology, PMID 8824201
SOCS7 physically interacts with NCK1 (physical interaction). anti tag coimmunoprecipitation, kidney cell line, PMID 17803907; two hybrid, PMID 9344857; pull down, PMID 9344857